Pathway figure: Schematic representation showing the signaling and functional consequences from uPA-uPAR-integrin interactions and model of the plausible signaling events regulated by ECRG2
Paper: ECRG2 Regulates Cell Migration/Invasion through Urokinase-type Plasmin Activator Receptor (uPAR)/β1 Integrin Pathway. Xiaolong Cheng, et al. J Biol Chem. 2009 Nov 6;284(45):30897-30906. PMC2781489, F8
Candidate Homo sapiens genes, from OCR of the figure and alias matching: PLAUR, MAPK1, MAPK3, SPINK7, SRC, PTK2

Caption: Schematic representation showing the signaling and functional consequences from uPA-uPAR-integrin interactions and model of the plausible signaling events regulated by ECRG2. A, at the leading edge of migrating cells, the uPAR binds inactive urokinase (pro-uPA), which is then converted to active uPA. uPAR lacks a cytosolic domain but transmits intracellular signals through its association with transmembrane integrins. uPA-bound uPAR frequently interacts with α3β1 or α5β1 integrin, causing its activation. This leads to integrin-dependent recruitment of Src, FAK, or PI3K, which results in activation of MAPK signaling. B, model of ECRG2 regulating cell migration and invasion. The binding of ECRG2 to the uPA·uPAR complex blocks the interaction of uPAR with α3β1 or α5β1 integrin and results in integrin inactivation, disassembly of the uPA·uPAR·integrin complex, inactivation of its intracellular signaling components, and reduced Src/MAP kinase activation.
